SOSS1 complex
Organism: Homo sapiens
Complex Portal accession: CPX-482
Also called: sensor of ssDNA; IMS1; INTS3-NABP2-C9orf80 complex; INTS3-NABP2-SSBIP1 complex; SOSSA-SOSSB1-SOSSC complex
Assembly: Heterotrimer

A double-stranded DNA break repair complex that senses single-stranded DNA (ssDNA) and promotes repair of DNA double-strand breaks (DSBs). The binding affinity for ssDNA becomes more significant the longer the ssDNA fragment is. Influences diverse endpoints in the cellular DNA damage response including cell-cycle checkpoint activation (G2/M), homologous recombination-dependent repair of DSBs, ATM-dependent signaling pathways and maintenance of genomic stability. The SOSSA (INT3) subunit promotes nuclear localization of the complex.

Properties: The SOSSA (INT3) subunit adopts an all-alpha helical fold that can be separated into two domains. These domains interact with each other through direct contacts and the linker region, forming a deep C-shaped cavity that tightly clumps SOSSB1 (buried surface area = 1740 A2). On the opposite side of SOSSA, the two domains form a shallow groove for SOSSC to bind (buried surface area = 2470 A2). Thus, SOSSA provides a scaffold for SOSSB1 and SOSSC. SOSSB1 binds to the ssDNA through a surface that is distinct from the SOSSA binding interface. SOSSA Leu42 is crucial for the binding to SOSSB1 and Asp435 and Arg439 are crucial for the binding to SOSSC. SOSSB1 Glu97, Phe98 and Glu104 are crucial for binding to SOSSA. SOSSC Leu95 and Pro99 are crucial for binding to SOSSA.

Gene Ontology: nucleus (GO:0005634); double-strand break repair via homologous recombination (GO:0000724); single-stranded DNA binding (GO:0003697); mitotic G2/M transition checkpoint (GO:0044818); SOSS complex (GO:0070876)

Components:
1. INTS3 (Integrator complex subunit 3, UniProt Q68E01), 1 copy
2. NABP2 (SOSS complex subunit B1, UniProt Q9BQ15), 1 copy
3. INIP (SOSS complex subunit C, UniProt Q9NRY2), 1 copy

PDB structures: 4owt, 4oww
hu.MAP: huMAP3_08870.1, huMAP3_07821.1, huMAP3_07627.1
Evidence: physical interaction evidence used in manual assertion (ECO:0000353); intact:EBI-12506837
References: PMID 24630995, PMID 19683501, PMID 19605351